PSEN1 (Homo sapiens): relations recorded in INOH
The pairs below are inferred automatically from reactions and complexes. Any citations are for those, not for the pair itself. Where INOH names a whole class, such as kinases, every member is listed, tested or not.

PSEN1 changes the state of NOTCH1 [PMID 9620803, 10206645, 10879540, 10882062, 11408475, 12209127 and 9 more]; NOTCH2 [PMID 9620803, 10206645, 11518718, 12209127, 12651094, 14567914 and 4 more]; NOTCH3 [PMID 11518718, 12651094, 14973298, 14986688, 15288257, 19640841 and 1 more]; NOTCH4 [PMID 11518718, 12651094, 14973298, 14986688, 15123653, 15288257].
PSEN1 controls transport of NOTCH1 [PMID 9620803, 10206645, 10879540, 12209127, 12651094, 14567914 and 5 more]; NOTCH2 [PMID 9620803, 10206645, 11518718, 12209127, 12651094, 14567914 and 4 more]; NOTCH3 [PMID 12651094, 14973298, 14986688, 15288257, 19640841, 24842903]; NOTCH4 [PMID 11518718, 12651094, 14973298, 14986688, 15123653, 15288257].
PSEN1 is in a complex with APH1A [PMID 12297508, 12740439, 12794186, 15274632, 15286082, 15890777 and 2 more]; APH1B [PMID 15286082]; NCSTN [PMID 12297508, 12740439, 12794186, 15274632, 15286082, 15890777 and 2 more]; PSENEN [PMID 12740439, 12794186, 15274632, 15286082, 15890777, 16636269 and 1 more].